Ligand: INHA+INHBA
Organism: Homo sapiens

Receptors in cell-cell communication lists:
ACVR2A (Activin receptor type-2A): listed by CellChatDB (via LIANA), CellChatDB v2, LIANA consensus; ACTIVIN signalling; secreted signaling; PMID 15027884
ACVR1+ACVR2A: listed by OmniPath ligrecextra
ACVR1+ACVR2B: listed by OmniPath ligrecextra
ACVR1B+ACVR2A: listed by OmniPath ligrecextra
ACVR1B+ACVR2B: listed by OmniPath ligrecextra
ACVR1C+ACVR2A: listed by OmniPath ligrecextra
ACVR1C+ACVR2B: listed by OmniPath ligrecextra